Enzyme: sortase B
EC 3.4.22.71
Class: Hydrolases > Acting on peptide bonds (peptidases) > Cysteine endopeptidases
Also called: SrtB

Reaction:
  The enzyme catalyses a cell wall sorting reaction in which a surface protein with a sorting signal containing a NPXTN motif is cleaved between the Thr and Asn residue. The resulting threonine carboxyl end of the protein is covalently attached to a pentaglycine cross-bridge of peptidoglycan.

Comment:
  In peptidase family C60.

Orthologs:
  sortase B (srtB, K08600)

History:
  EC 3.4.22.71 created 2009

References:
  Zong Y et al. The structure of sortase B, a cysteine transpeptidase that tethers surface protein to the Staphylococcus aureus cell wall. Structure 12:105-12 (2004) PMID:14725770
  Bierne H et al. Sortase B, a new class of sortase in Listeria monocytogenes. J Bacteriol 186:1972-82 (2004) PMID:15028680
  Comfort D and Clubb RT. A comparative genome analysis identifies distinct sorting pathways in gram-positive bacteria. Infect Immun 72:2710-22 (2004) PMID:15102780
